Arachidonic acid metabolism

ModelSEED model template for microbial. Each reaction is followed by the functional roles that bring it into a model.

2 O2 + Arachidonate <=> PGG2 (rxn01163; conditional)
O2 + Arachidonate <=> 15(S)-HPETE (rxn01164; conditional)
  requires: arachidonate 15-lipoxygenase (EC 1.13.11.33)
2 GSH + 15(S)-HPETE <=> H2O + Oxidized glutathione + 15(S)-HETE (rxn04841; conditional)
  requires: glutathione peroxidase (EC 1.11.1.9)
NAD + 15(S)-HETE <=> NADH + H+ + 15-OxoETE (rxn03112; conditional)
  requires: 15-hydroxyicosatetraenoate dehydrogenase (EC 1.1.1.232)
NADP + 15(S)-HETE <=> NADPH + H+ + 15-OxoETE (rxn03113; conditional)
  requires: 15-hydroxyicosatetraenoate dehydrogenase (EC 1.1.1.232)
O2 + Arachidonate <=> 8(R)-HPETE (rxn01165; conditional)
  requires: arachidonate 8-lipoxygenase (EC 1.13.11.40)
O2 + Arachidonate <=> 5(S)-HPETE (rxn01166; conditional)
  requires: arachidonate 5-lipoxygenase (EC 1.13.11.34)
5(S)-HPETE <=> H2O + LTA4 (rxn02193; conditional)
  requires: arachidonate 5-lipoxygenase (EC 1.13.11.34)
H2O + LTA4 <=> Leukotriene B4 (rxn02192; conditional)
  requires: leukotriene-A4 hydrolase (EC 3.3.2.6)
NADPH + O2 + H+ + Leukotriene B4 <=> H2O + NADP + 20-OH-LTB4 (rxn02726; conditional)
O2 + Arachidonate <=> 12(S)-HPETE (rxn01167; conditional)
  requires: arachidonate 12-lipoxygenase (EC 1.13.11.31)
12(S)-HPETE <=> Hepoxilin A3 (rxn04845; conditional)
Prostaglandin H2 <=> Dinoprostone (rxn01622; conditional)
Dinoprostone <=> H2O + PGA2 (rxn01882; gapfilling)
PGA2 <=> PGC2 (rxn03428; gapfilling)
PGB2 <=> PGC2 (rxn03429; gapfilling)
Prostaglandin H2 <=> Prostaglandin D2 (rxn01623; conditional)
Prostaglandin D2 <=> H2O + PGJ2 (rxn02019; gapfilling)
PGJ2 <=> delta-12-PGJ2 (rxn03430; gapfilling)
delta-12-PGJ2 <=> H2O + 15-Deoxy-PGJ2 (rxn04870; gapfilling)
Prostaglandin H2 <=> PGI2 (rxn01624; conditional)
Prostaglandin H2 <=> Thromboxane A2 (rxn01625; conditional)
H2O + Thromboxane A2 <=> Thromboxane B2 (rxn02734; gapfilling)
NADP + PGF2a <=> NADPH + H+ + Dinoprostone (rxn01881; conditional)
  requires: carbonyl reductase (NADPH) (EC 1.1.1.184) OR prostaglandin-E2 9-reductase (EC 1.1.1.189)
NAD + PGF2a <=> NADH + H+ + 15-Keto-PGF2a (rxn01941; conditional)
  requires: 15-hydroxyprostaglandin dehydrogenase (NAD+) (EC 1.1.1.141) OR 15-hydroxyprostaglandin-D dehydrogenase (NADP+) (EC 1.1.1.196)
H2O + PGI2 <=> 6-Keto-PGF1a (rxn02514; gapfilling)
H2O + 5,6-Epoxytetraene <=> LXA4 (rxn04838; conditional)
H2O + 5,6-Epoxytetraene <=> LXB4 (rxn04839; conditional)
O2 + Arachidonate <=> 12(R)-HPETE (rxn04844; gapfilling)
NADPH + O2 + H+ + Arachidonate <=> H2O + NADP + 20-HETE (rxn04847; conditional)
NADPH + O2 + H+ + Arachidonate <=> H2O + NADP + 19(S)-HETE (rxn04852; conditional)
  requires: unspecific monooxygenase (EC 1.14.14.1)
O2 + Arachidonate <=> 11(R)-HPETE (rxn04853; gapfilling)
NADPH + O2 + H+ + Arachidonate <=> H2O + NADP + 14,15-EET (rxn04854; conditional)
  requires: unspecific monooxygenase (EC 1.14.14.1)
H2O + 14,15-EET <=> 14,15-DHET (rxn04911; conditional)
  requires: soluble epoxide hydrolase (EC 3.3.2.10)
O2 + Arachidonate <=> 9(S)-HPETE (rxn04855; gapfilling)
NADPH + O2 + H+ + Arachidonate <=> H2O + NADP + 11,12-EET (rxn04856; conditional)
  requires: unspecific monooxygenase (EC 1.14.14.1)
H2O + 11,12-EET <=> 11,12-DHET (rxn04912; conditional)
  requires: soluble epoxide hydrolase (EC 3.3.2.10)
NADPH + O2 + H+ + Arachidonate <=> H2O + NADP + 8,9-EET (rxn04857; conditional)
  requires: unspecific monooxygenase (EC 1.14.14.1)
H2O + 8,9-EET <=> 8,9-DHET (rxn04913; conditional)
  requires: soluble epoxide hydrolase (EC 3.3.2.10)
NADPH + O2 + H+ + Arachidonate <=> H2O + NADP + 5,6-EET (rxn04858; conditional)
  requires: unspecific monooxygenase (EC 1.14.14.1)
H2O + 5,6-EET <=> 5,6-DHET (rxn04914; conditional)
  requires: soluble epoxide hydrolase (EC 3.3.2.10)
O2 + Arachidonate <=> 8(S)-HPETE (rxn04859; gapfilling)
NADPH + O2 + H+ + Arachidonate <=> H2O + NADP + 16(R)-HETE (rxn04860; conditional)
  requires: unspecific monooxygenase (EC 1.14.14.1)
NADP + 11-epi-PGF2a <=> NADPH + H+ + Prostaglandin D2 (rxn11966; conditional)
  requires: prostaglandin-F synthase (EC 1.1.1.188)
H2O + (5Z,9E,14Z)-(11S,12S)-11,12-Epoxy-8-hydroxyeicosa-5,9,14-trienoic acid <=> (5Z,9E,14Z)-(11R,12S)-8,11,12-Trihydroxyeicosa-5,9,14-trienoic acid (rxn35582; conditional)
  requires: hepoxilin-epoxide hydrolase (EC 3.3.2.7)
GSH + LTA4 <=> Leukotriene C4 (rxn02194; conditional)
Leukotriene C4 + Amino acid <=> LTD4 + 5-L-Glutamyl amino acid (rxn11577; conditional)
H2O + LTD4 <=> Glycine + LTE4 (rxn03427; conditional)
NADPH + O2 + H+ + LTE4 <=> H2O + NADP + 20-OH-LTE4 (rxn02967; conditional)
L-Glutamate + LTE4 <=> H2O + LTF4 (rxn03523; conditional)
2 GSH + 5(S)-HPETE <=> H2O + Oxidized glutathione + 5-HETE (rxn04840; conditional)
  requires: glutathione peroxidase (EC 1.11.1.9)
H2O + Hepoxilin B3 <=> Trioxilin B3 (rxn04843; conditional)
12(S)-HPETE <=> Hepoxilin B3 (rxn04846; conditional)
15(S)-HPETE <=> 15H-11,12-EETA (rxn04848; conditional)
  requires: unspecific monooxygenase (EC 1.14.14.1)
H2O + 15H-11,12-EETA <=> 11,12,15-THETA (rxn04850; conditional)
  requires: unspecific monooxygenase (EC 1.14.14.1)
15(S)-HPETE <=> 11H-14,15-EETA (rxn04849; conditional)
  requires: unspecific monooxygenase (EC 1.14.14.1)
H2O + 11H-14,15-EETA <=> 11,14,15-THETA (rxn04851; conditional)
  requires: unspecific monooxygenase (EC 1.14.14.1)